iEC1372_W3110: Biomass and maintenance functions
Organism: Escherichia coli str. K-12 substr. W3110
4 reactions and 2 genes.
The model file names no subsystems; reactions are grouped by the subsystem or pathway that their identifiers have in BiGG, VMH, KEGG or MetaCyc, so a group may be only a fragment of its pathway.

reaction | equation | compartment | EC | gene rule | PMID
E. coli biomass objective function (iJO1366) - WT - with 53.95 GAM estimate | 0.000223 10-Formyltetrahydrofolate [cytosol] + 0.000223 2-Demethylmenaquinol 8 [cytosol] + 2.5e-05 [2Fe-2S] iron-sulfur cluster [cytosol] + 0.000248 [4Fe-4S] iron-sulfur cluster [cytosol] + 0.000223 5-Methyltetrahydrofolate [cytosol] + 0.000279 Acetyl-CoA [cytosol] + 0.000223 Adenosylcobalamin [cytosol] + 0.499149 L-Alanine [cytosol] + 0.000223 S-Adenosyl-L-methionine [cytosol] + 0.28742 L-Arginine [cytosol] + 0.234232 L-Asparagine [cytosol] + 0.234232 L-Aspartate [cytosol] + 54.12 ATP [cytosol] + 0.000116 Bis-molybdopterin guanine dinucleotide [cytosol] + 2e-06 Biotin [cytosol] + 0.004952 Calcium [cytosol] + 0.000223 Chorismate [cytosol] + 0.004952 Chloride [cytosol] + 0.002944 Cardiolipin (tetrahexadecanoyl, n-C16:0) [periplasm] + 0.00229 Cardiolipin (tetrahexadec-9-enoyl, n-C16:1) [periplasm] + 0.00118 Cardiolipin (tetraoctadec-11-enoyl, n-C18:1) [periplasm] + 0.000168 Coenzyme A [cytosol] + 2.4e-05 Co2+ [cytosol] + 0.008151 Core oligosaccharide lipid A [extracellular space] + 0.129799 CTP [cytosol] + 0.000674 Copper [cytosol] + 0.088988 L-Cysteine [cytosol] + 0.024805 DATP [cytosol] + 0.025612 DCTP [cytosol] + 0.025612 DGTP [cytosol] + 0.024805 DTTP [cytosol] + 0.000223 Enterochelin [cytosol] + 0.000223 Flavin adenine dinucleotide oxidized [cytosol] + 0.006388 Fe2+ [cytosol] + 0.007428 Iron (Fe3+) [cytosol] + 0.255712 L-Glutamine [cytosol] + 0.255712 L-Glutamate [cytosol] + 0.595297 Glycine [cytosol] + 0.154187 Glycogen [cytosol] + 0.000223 Reduced glutathione [cytosol] + 0.209121 GTP [cytosol] + 48.7529 H2O [cytosol] + 0.000223 Heme O [cytosol] + 0.092056 L-Histidine [cytosol] + 0.282306 L-Isoleucine [cytosol] + 0.18569 Potassium [cytosol] + 0.437778 L-Leucine [cytosol] + 3e-06 Lipoate (protein bound) [cytosol] + 0.333448 L-Lysine [cytosol] + 3.1e-05 Malonyl CoA [cytosol] + 0.149336 L-Methionine [cytosol] + 0.008253 Magnesium [cytosol] + 0.000223 5,10-Methylenetetrahydrofolate [cytosol] + 0.000658 Manganese [cytosol] + 7e-06 Molybdate [cytosol] + 7e-06 Molybdopterin cytosine dinucleotide [cytosol] + 7e-06 Molybdopterin guanine dinucleotide [cytosol] + 0.000223 Menaquinol 8 [cytosol] + 0.001345 Two linked disacharide tripeptide murein units (uncrosslinked, middle of chain) [periplasm] + 0.000605 Two disacharide linked murein units, tripeptide crosslinked tetrapeptide (A2pm->D-ala) (middle of chain) [periplasm] + 0.005381 Two linked disacharide tetrapeptide murein units (uncrosslinked, middle of chain) [periplasm] + 0.005448 Two disacharide linked murein units, tetrapeptide corsslinked tetrapeptide (A2pm->D-ala) (middle of chain) [periplasm] + 0.000673 Three disacharide linked murein units (tetrapeptide crosslinked tetrapeptide (A2pm->D-ala) & tetrapeptide corsslinked tetrapeptide (A2pm->D-ala)) (middle of chain) [periplasm] + 0.001787 Nicotinamide adenine dinucleotide [cytosol] + 4.5e-05 Nicotinamide adenine dinucleotide - reduced [cytosol] + 0.000112 Nicotinamide adenine dinucleotide phosphate [cytosol] + 0.000335 Nicotinamide adenine dinucleotide phosphate - reduced [cytosol] + 0.012379 Ammonium [cytosol] + 0.000307 Nickel [cytosol] + 0.012366 Phosphatidylethanolamine (dihexadecanoyl, n-C16:0) [cytosol] + 0.031798 Phosphatidylethanolamine (dihexadecanoyl, n-C16:0) [periplasm] + 0.009618 Phosphatidylethanolamine (dihexadec-9enoyl, n-C16:1) [cytosol] + 0.024732 Phosphatidylethanolamine (dihexadec-9enoyl, n-C16:1) [periplasm] + 0.004957 Phosphatidylethanolamine (dioctadec-11-enoyl, n-C18:1) [cytosol] + 0.012747 Phosphatidylethanolamine (dioctadec-11-enoyl, n-C18:1) [periplasm] + 0.005707 Phosphatidylglycerol (dihexadecanoyl, n-C16:0) [cytosol] + 0.004892 Phosphatidylglycerol (dihexadecanoyl, n-C16:0) [periplasm] + 0.004439 Phosphatidylglycerol (dihexadec-9-enoyl, n-C16:1) [cytosol] + 0.003805 Phosphatidylglycerol (dihexadec-9-enoyl, n-C16:1) [periplasm] + 0.002288 Phosphatidylglycerol (dioctadec-11-enoyl, n-C18:1) [cytosol] + 0.001961 Phosphatidylglycerol (dioctadec-11-enoyl, n-C18:1) [periplasm] + 0.180021 L-Phenylalanine [cytosol] + 0.000223 Protoheme [cytosol] + 0.214798 L-Proline [cytosol] + 0.03327 Putrescine [cytosol] + 0.000223 Pyridoxal 5'-phosphate [cytosol] + 0.000223 Ubiquinol-8 [cytosol] + 0.000223 Riboflavin [cytosol] + 0.209684 L-Serine [cytosol] + 0.000223 Siroheme [cytosol] + 0.004126 Sulfate [cytosol] + 0.006744 Spermidine [cytosol] + 9.8e-05 Succinyl-CoA [cytosol] + 0.000223 5,6,7,8-Tetrahydrofolate [cytosol] + 0.000223 Thiamine diphosphate [cytosol] + 0.246506 L-Threonine [cytosol] + 0.055234 L-Tryptophan [cytosol] + 0.133993 L-Tyrosine [cytosol] + 5.5e-05 Undecaprenyl diphosphate [cytosol] + 0.140101 UTP [cytosol] + 0.411184 L-Valine [cytosol] + 0.000324 Zinc [cytosol] => 53.95 ADP [cytosol] + 53.95 H+ [cytosol] + 53.9459 Phosphate [cytosol] + 0.749831 Diphosphate [cytosol] | several | - | - | -
E. coli biomass objective function (iJO1366) - core - with 53.95 GAM estimate | 0.000223 10-Formyltetrahydrofolate [cytosol] + 2.6e-05 [2Fe-2S] iron-sulfur cluster [cytosol] + 0.000223 2-Octaprenyl-6-hydroxyphenol [cytosol] + 0.00026 [4Fe-4S] iron-sulfur cluster [cytosol] + 0.513689 L-Alanine [cytosol] + 0.000223 S-Adenosyl-L-methionine [cytosol] + 0.295792 L-Arginine [cytosol] + 0.241055 L-Asparagine [cytosol] + 0.241055 L-Aspartate [cytosol] + 54.1248 ATP [cytosol] + 0.000122 Bis-molybdopterin guanine dinucleotide [cytosol] + 2e-06 Biotin [cytosol] + 0.005205 Calcium [cytosol] + 0.005205 Chloride [cytosol] + 0.000576 Coenzyme A [cytosol] + 2.5e-05 Co2+ [cytosol] + 0.133508 CTP [cytosol] + 0.000709 Copper [cytosol] + 0.09158 L-Cysteine [cytosol] + 0.026166 DATP [cytosol] + 0.027017 DCTP [cytosol] + 0.027017 DGTP [cytosol] + 0.026166 DTTP [cytosol] + 0.000223 Flavin adenine dinucleotide oxidized [cytosol] + 0.006715 Fe2+ [cytosol] + 0.007808 Iron (Fe3+) [cytosol] + 0.26316 L-Glutamine [cytosol] + 0.26316 L-Glutamate [cytosol] + 0.612638 Glycine [cytosol] + 0.215096 GTP [cytosol] + 48.6015 H2O [cytosol] + 0.094738 L-Histidine [cytosol] + 0.290529 L-Isoleucine [cytosol] + 0.195193 Potassium [cytosol] + 0.019456 KDO(2)-lipid IV(A) [extracellular space] + 0.450531 L-Leucine [cytosol] + 0.343161 L-Lysine [cytosol] + 0.153686 L-Methionine [cytosol] + 0.008675 Magnesium [cytosol] + 0.000223 5,10-Methylenetetrahydrofolate [cytosol] + 0.000691 Manganese [cytosol] + 7e-06 Molybdate [cytosol] + 0.013894 Two disacharide linked murein units, pentapeptide crosslinked tetrapeptide (A2pm->D-ala) (middle of chain) [periplasm] + 0.001831 Nicotinamide adenine dinucleotide [cytosol] + 0.000447 Nicotinamide adenine dinucleotide phosphate [cytosol] + 0.013013 Ammonium [cytosol] + 0.000323 Nickel [cytosol] + 0.017868 Phosphatidylethanolamine (dihexadecanoyl, n-C16:0) [cytosol] + 0.045946 Phosphatidylethanolamine (dihexadecanoyl, n-C16:0) [periplasm] + 0.054154 Phosphatidylethanolamine (dihexadec-9enoyl, n-C16:1) [cytosol] + 0.02106 Phosphatidylethanolamine (dihexadec-9enoyl, n-C16:1) [periplasm] + 0.185265 L-Phenylalanine [cytosol] + 0.000223 Protoheme [cytosol] + 0.221055 L-Proline [cytosol] + 0.000223 Pyridoxal 5'-phosphate [cytosol] + 0.000223 Riboflavin [cytosol] + 0.215792 L-Serine [cytosol] + 0.000223 Siroheme [cytosol] + 0.004338 Sulfate [cytosol] + 0.000223 5,6,7,8-Tetrahydrofolate [cytosol] + 0.000223 Thiamine diphosphate [cytosol] + 0.253687 L-Threonine [cytosol] + 0.056843 L-Tryptophan [cytosol] + 0.137896 L-Tyrosine [cytosol] + 5.5e-05 Undecaprenyl diphosphate [cytosol] + 0.144104 UTP [cytosol] + 0.423162 L-Valine [cytosol] + 0.000341 Zinc [cytosol] => 53.95 ADP [cytosol] + 53.95 H+ [cytosol] + 53.9457 Phosphate [cytosol] + 0.773903 Diphosphate [cytosol] | several | - | - | -
ATP maintenance requirement | ATP + H2O => ADP + H+ + Phosphate | cytosol | 3.6.1.5, 3.6.3.34, 3.6.3.20, 3.6.3.53, 3.6.3.8, 3.6.3.32, 3.6.4.12, 3.6.3.48, 3.6.3.40, 3.6.3.9, 3.6.3.23, 3.6.3.22, 3.6.3.54, 3.6.3.1, 3.6.1.8, 3.6.3.29, 3.6.3.17, 3.6.3.50, 3.6.3.39, 3.6.3.19, 3.6.3.4, 3.6.3.35, 3.6.3.16, 3.6.4.4, 3.6.3.37, 3.6.4.8, 3.6.3.31, 3.6.3.6, 3.6.4.5, 3.6.3.52, 3.6.3.2, 3.6.3.14, 3.6.3.51, 3.6.3.25, 3.6.3.38, 3.6.3.33, 3.6.3.43, 3.6.4.10, 3.6.4.13, 3.6.3.3, 3.6.3.10, 3.6.3.24, 3.6.3.44, 3.6.3.15, 3.6.3.5, 3.6.1.3, 3.6.1.15, 3.6.4.2, 3.6.4.3, 3.6.3.42, 3.6.3.11, 3.6.3.28, 3.6.3.30, 3.6.4.1, 3.6.4.11, 3.6.3.47, 3.6.4.6, 3.6.3.36, 3.6.3.21, 3.6.3.12, 3.6.3.18, 3.6.3.26, 3.6.3.27, 3.6.3.7, 3.6.4.9, 3.6.4.7, 3.6.3.46, 3.6.3.41, 3.6.3.49 | - | -
Nucleoside-triphosphatase (ATP) | ATP + H2O => ADP + H+ + Phosphate | cytosol | 3.6.1.5, 3.6.3.34, 3.6.3.20, 3.6.3.53, 3.6.3.8, 3.6.3.32, 3.6.4.12, 3.6.3.48, 3.6.3.40, 3.6.3.9, 3.6.3.23, 3.6.3.22, 3.6.3.54, 3.6.3.1, 3.6.1.8, 3.6.3.29, 3.6.3.17, 3.6.3.50, 3.6.3.39, 3.6.3.19, 3.6.3.4, 3.6.3.35, 3.6.3.16, 3.6.4.4, 3.6.3.37, 3.6.4.8, 3.6.3.31, 3.6.3.6, 3.6.4.5, 3.6.3.52, 3.6.3.2, 3.6.3.14, 3.6.3.51, 3.6.3.25, 3.6.3.38, 3.6.3.33, 3.6.3.43, 3.6.4.10, 3.6.4.13, 3.6.3.3, 3.6.3.10, 3.6.3.24, 3.6.3.44, 3.6.3.15, 3.6.3.5, 3.6.1.3, 3.6.1.15, 3.6.4.2, 3.6.4.3, 3.6.3.42, 3.6.3.11, 3.6.3.28, 3.6.3.30, 3.6.4.1, 3.6.4.11, 3.6.3.47, 3.6.4.6, 3.6.3.36, 3.6.3.21, 3.6.3.12, 3.6.3.18, 3.6.3.26, 3.6.3.27, 3.6.3.7, 3.6.4.9, 3.6.4.7, 3.6.3.46, 3.6.3.41, 3.6.3.49 | Y7U_RS03385 or Y7U_RS21655 | -